Compound: (beta-D-Mannuronate)n
KEGG compound C05144
Also called: Poly(beta-D-mannuronate); Polymannuronate; Mannuronan

[Properties]
- Formula: (C6H8O6)n

[Reactions]
- GDP-D-mannuronate + (beta-D-Mannuronate)n <=> (beta-D-Mannuronate)n + GDP (R08692, EC 2.4.1.33)
- (beta-D-Mannuronate)n <=> (Alginate)n (R08693, EC 5.1.3.37)

[Pathways]
- Fructose and mannose metabolism (map00051)
- Metabolic pathways (map01100)

[Cross-references]
- PubChem: 7562
